MNXR182561: RXN-5921.c.sorghumexp.DL-CARNITINE_NADP_NADPH

Reaction: trimethylamine + (3R)-3-hydroxy-4-oxobutanoate + NADP(+) + H2O = H(+) + carnitine + O2 + NADPH
Mass and charge balanced.
Compounds:
- trimethylamine (MNXM1094294; chebi:58389), C3H10N, charge 1, SMILES C[NH+](C)C
- (3R)-3-hydroxy-4-oxobutanoate (MNXM148316; chebi:138809), C4H5O4, charge -1, SMILES O=C[C@H](O)CC(=O)[O-]
- NADP(+) (MNXM5; chebi:58349), C21H25N7O17P3, charge -3, SMILES NC(=O)C1=CC=C[N+]([C@@H]2O[C@H](COP(=O)([O-])OP(=O)([O-])OC[C@H]3O[C@@H](N4C=NC5=C4N=CN=C5N)[C@H](OP(=O)([O-])[O-])[C@@H]3O)[C@@H](O)[C@H]2O)=C1
- H2O (WATER; mnx:WATER), H2O, charge 0, SMILES [H]O[H]
- H(+) (MNXM1; mnx:PROTON), H, charge 1, SMILES [H+]
- carnitine (MNXM731667; chebi:17126), C7H15NO3, charge 0, SMILES C[N+](C)(C)CC(O)CC(=O)[O-]
- O2 (MNXM735438; chebi:15379), O2, charge 0, SMILES O=O
- NADPH (MNXM738702; chebi:57783), C21H26N7O17P3, charge -4, SMILES NC(=O)C1=CN([C@@H]2O[C@H](COP(=O)([O-])OP(=O)([O-])OC[C@H]3O[C@@H](N4C=NC5=C4N=CN=C5N)[C@H](OP(=O)([O-])[O-])[C@@H]3O)[C@@H](O)[C@H]2O)C=CC1

The same reaction in each source database:
- ModelSEED rxn38848 (RXN-5921.c.sorghumexp.DL-CARNITINE_NADP_NADPH): NADPH + O2 + H+ + DL-CARNITINE = H2O + NADP + (CH3)3N + D,L-malic semialdehyde
